btk (ZFIN:ZDB-GENE-070531-1)
Organism: Danio rerio
Type: Gene Ontology causal activity model

Annotated activities:
- btk acts causally upstream of or within anterior/posterior pattern specification [genetic interaction: PMID 19471023]
- btk acts causally upstream of or within negative regulation of Wnt signaling pathway [genetic interaction: PMID 19471023]
- btk acts causally upstream of or within regulation of canonical Wnt signaling pathway [genetic interaction: PMID 19471023]